# xylan degradation locus of Caldicellulosiruptor bescii DSM 6725 (PUL0694)

Experimentally studied polysaccharide utilization locus (dbCAN-PUL).
Substrate: xylan
Direction: degradation
Organism: Caldicellulosiruptor bescii DSM 6725
Genome: NC_012034, 212375-236250
Loci: ATHE_RS00855-ATHE_RS00920 (Athe_0174-Athe_0187)
Evidence: recombinant protein expression, SDS-PAGE, HPLC
PMID: 36218355+34060910
CAZyme families: CBM22|CBM22|GH10,CE1,GH10,GH39,GH43_10|CBM22|CBM91|GH43_16|CBM6

Genes in order:

ATHE_RS00855, 1-2865 (+): signal transduction protein, SBP_bac_1
ATHE_RS00860, 2918-3811 (+): transporter, TC 3.A.1.1.34
ATHE_RS00865, 3866-4714 (+): transporter, TC 3.A.1.1.39
ATHE_RS00870, 4744-6894 (+): signal transduction protein, TPR_2
ATHE_RS00875, 6922-9123 (+): DUF5696 domain-containing protein
ATHE_RS00880, 9131-10051 (+): transporter, TC 3.A.1.1.11
ATHE_RS00885, 10081-11100 (+): transporter, TC 3.A.1.1.20
ATHE_RS00890, 11175-12962 (+): signal transduction protein, SBP_bac_1
ATHE_RS00895, 13068-17084 (+): CAZyme, GH43_10 + CBM22 + CBM91 + GH43_16 + CBM6
ATHE_RS00900, 17101-19194 (+): CAZyme, CBM22 + CBM22 + GH10
ATHE_RS00905, 19237-20742 (+): CAZyme, GH39
ATHE_RS00910, 20762-21775 (+): CAZyme, GH10
ATHE_RS00915, 21823-22620 (+): CAZyme, CE1
ATHE_RS00920, 22710-23876 (+): CAZyme, GH39